Organism: Homo sapiens
Source: PhosphoSitePlus regulatory sites

Modified sites with a known effect (4):
- T8 phosphorylation: MEPGNYAtLDGAKDI | function: protein degradation; molecular association, regulation; ubiquitination; intracellular localization | process: carcinogenesis, induced; cell growth, induced; transcription, altered | protein binding: SKP2 (induced) | note: induces nuclear translocation of NFKB | PMID 37409967
- S31 phosphorylation: GRNLVAHsPLTSHPA | function: protein degradation; molecular association, regulation; ubiquitination; intracellular localization | process: carcinogenesis, induced; cell growth, induced; transcription, altered | protein binding: SKP2 (induced) | note: induces nuclear translocation of NFKB | PMID 37409967
- T41 phosphorylation: TSHPAAPtLMPAVNY | function: protein degradation; molecular association, regulation; ubiquitination; intracellular localization | process: carcinogenesis, induced; cell growth, induced; transcription, altered | protein binding: SKP2 (induced) | note: induces nuclear translocation of NFKB | PMID 37409967
- K277 acetylation: KEKKVLAkVKNSATP | function: activity, induced; protein stabilization | process: carcinogenesis, induced; transcription, induced; autophagy, inhibited | PMID 29471853

Protein: HOXB13 (homeobox B13)
Protein type: DNA-binding; Transcription factor
UniProt: Q92826
